# Methoxyflurane (USP/INN)
KEGG drug D00544
Also called: Penthrane (TN)

## Properties
Formula: C3H4Cl2F2O
Exact mass: 163.9607
Mol weight: 164.96

## Efficacy
Anesthetic (inhalation)

## Metabolism
Enzyme: CYP2E1, CYP3A4

## Class
Neuropsychiatric agent
DG02030  Anesthetics
DG02027  General anesthetics
DG02028  Inhalational anaesthetics
DG01994  Halogenated hydrocarbons
Metabolizing enzyme substrate
DG02855  CYP2E1 substrate
DG01633  CYP3A/CYP3A4 substrate
DG02913  CYP3A4 substrate

## Classification
Anatomical Therapeutic Chemical (ATC) classification > N NERVOUS SYSTEM > N02 ANALGESICS > N02B OTHER ANALGESICS AND ANTIPYRETICS > N02BG Other analgesics and antipyretics > N02BG09 Methoxyflurane
Drug groups > Neuropsychiatric agent > DG02030  Anesthetics > DG02027  General anesthetics > DG02028  Inhalational anaesthetics > DG01994  Halogenated hydrocarbons
Drug groups > Metabolizing enzyme substrate > DG02855  CYP2E1 substrate
Drug groups > Metabolizing enzyme substrate > DG01633  CYP3A/CYP3A4 substrate > DG02913  CYP3A4 substrate
Drug metabolizing enzymes and transporters [br08309.html] > Drug metabolizing enzymes

## Comment
Halogenated alkane derivative
Same as: C07517
ATC code: N02BG09

## Cross-references
CAS: 76-38-0
PubChem: 7847610
ChEBI: 6843
LigandBox: D00544
J-GLOBAL: J2.405H
